MNXR122802: limonene,NAD(P)H:oxygen oxidoreductase

Reaction: (4S)-limonene + NAD(P)H + O2 = NAD(P) + (4S)-Limonene-1,2-epoxide + H2O
Not balanced or not checked.
Compounds:
- (4S)-limonene (MNXM1372148; chebi:15383), C10H16, charge 0, SMILES C=C(C)[C@@H]1CC=C(C)CC1
- NAD(P)H (MNXM162231; metacycM:NADH-P-OR-NOP), C21H26N7O14P2*, charge -2, SMILES [*]O[C@@H]1[C@H](O)[C@@H](COP(=O)([O-])OP(=O)([O-])OC[C@H]2O[C@@H](N3C=CCC(C(N)=O)=C3)[C@H](O)[C@@H]2O)O[C@H]1N1C=NC2=C1N=CN=C2N
- O2 (MNXM735438; chebi:15379), O2, charge 0, SMILES O=O
- NAD(P) (MNXM137; metacycM:NAD-P-OR-NOP), C21H25N7O14P2*, charge -1, SMILES [*]O[C@@H]1[C@H](O)[C@@H](COP(=O)([O-])OP(=O)([O-])OC[C@H]2O[C@@H]([N+]3=CC=CC(C(N)=O)=C3)[C@H](O)[C@@H]2O)O[C@H]1N1C=NC2=C(N)N=CN=C21
- (4S)-Limonene-1,2-epoxide (MNXM5545; chebi:82206), C10H16O, charge 0, SMILES C=C(C)[C@H]1CCC2(C)OC2C1
- H2O (WATER; mnx:WATER), H2O, charge 0, SMILES [H]O[H]
EC numbers: 1.14.13.107 (limonene 1,2-monooxygenase)

The same reaction in each source database:
- MetaCyc RXN-9409: (4S)-limonene + NAD(P)H + H+ + dioxygen => a (4S)-1,2-epoxymenth-8-ene + NAD(P)+ + H2O
- ModelSEED rxn25551 (limonene,NAD(P)H:oxygen oxidoreductase; RXN-9409.c; limonene 1,2-monooxygenase): O2 + H+ + Limonene + NADH-P-OR-NOP = H2O + 4S-limonene-1-2-epoxides + NAD-P-OR-NOP
